Equation: guanosine(966) in 16S rRNA + S-adenosyl-L-methionine = N(2)-methylguanosine(966) in 16S rRNA + S-adenosyl-L-homocysteine + H(+)
Left side:
- guanosine(966) in 16S rRNA: GENERIC:10211; reactive part GMP residue (CHEBI:74269, position 966)
- S-adenosyl-L-methionine [S-adenosyl-L-methionine zwitterion]: CHEBI:59789; formula C15H23N6O5S, charge 1; SMILES C[S+](CC[C@H]([NH3+])C(=O)[O-])C[C@H]1O[C@@H](n2cnc3c(N)ncnc32)[C@H](O)[C@@H]1O
Right side:
- N(2)-methylguanosine(966) in 16S rRNA: GENERIC:10212; reactive part N(2)-methylguanosine 5'-monophosphate residue (CHEBI:74481, position 966)
- S-adenosyl-L-homocysteine [S-adenosyl-L-homocysteine zwitterion]: CHEBI:57856; formula C14H20N6O5S, charge 0; SMILES Nc1ncnc2c1ncn2[C@@H]1O[C@H](CSCC[C@H]([NH3+])C(=O)[O-])[C@@H](O)[C@H]1O
- H(+) [hydron]: CHEBI:15378; formula H, charge 1; SMILES [H+]
Reaction SMILES (left to right): *O[C@H]1[C@@H](O)[C@H](N2C=NC3=C2N=C(N)NC3=O)O[C@@H]1COP(*)(=O)[O-].C[S+](CC[C@H]([NH3+])C(=O)[O-])C[C@H]1O[C@@H](N2C=NC3=C2N=CN=C3N)[C@H](O)[C@@H]1O>>*O[C@H]1[C@@H](O)[C@H](N2C=NC3=C2N=C(NC)NC3=O)O[C@@H]1COP(*)(=O)[O-].NC1=NC=NC2=C1N=CN2[C@@H]1O[C@H](CSCC[C@H]([NH3+])C(=O)[O-])[C@@H](O)[C@H]1O.[H+]
Status: approved, chemically balanced.

Enzymes curated in Swiss-Prot (6 proteins, 6 organisms):
- Escherichia coli (strain K12): rsmD (P0ADX9; experimental; PMID:17189261)
- Mycobacterium tuberculosis (strain ATCC 25618 / H37Rv): Rv2966c (I6XFS7; physiological direction left-to-right; experimental; PMID:21474448)
- Buchnera aphidicola subsp. Acyrthosiphon pisum (strain APS) (Acyrthosiphon pisum symbiotic bacterium): rsmD (P57136)
- Buchnera aphidicola subsp. Baizongia pistaciae (strain Bp): rsmD (Q89B29)
- Escherichia coli O6:H1 (strain CFT073 / ATCC 700928 / UPEC): rsmD (P0ADY0)
- Haemophilus influenzae (strain ATCC 51907 / DSM 11121 / KW20 / Rd): rsmD (P44869)

Literature: PMID:17189261

Enzyme classification: EC 2.1.1.171, 16S rRNA (guanine(966)-N(2))-methyltransferase
Gene Ontology function: GO:0052913 16S rRNA (guanine(966)-N(2))-methyltransferase activity
Cross-references: EcoCyc RXN0-6515; MetaCyc RXN0-6515; KEGG R07234
Rhea entry RHEA:23548.
